Drug: Verosudil hydrochloride (USAN)
KEGG drug D10738

Properties
- Formula: C17H17N3O2S. HCl
- Exact mass: 363.0808
- Mol weight: 363.86

Efficacy
- Antiglaucoma, Rho-associated kinase inhibitor

Targets
- ROCK

Pathways of the targets
- Vascular smooth muscle contraction (hsa04270)

Classification
- Target-based classification of drugs > Protein kinases > Serine/threonine kinases > AGC group > ROCK

Comment
- Treatment of glaucoma, ocular hypertension
- Chemical structure group: DG01867

Cross-references
- CAS: 1414854-44-6
- PubChem: 254741699
